Proposal of carbon and NADH flow in T
CO2-Induced Transcriptional Reorganization: Molecular Basis of Capnophillic Lactic Fermentation in Thermotoga neapolitana. Giuliana d’Ippolito, et al. Front Microbiol. 2020;11:171. PMC7039931, F5

Proposal of carbon and NADH flow in T. neapolitana under CO2. Electron transfer form glucose (donor) to lactate and hydrogen (final acceptors) is shown. Suggested role of NFN-RNF cycle is shown in the dotted square. Up-regulated genes (≥1.5-fold change) are highlighted in red, NDE genes with 1.5 < fc < −1.5 are in black. ATP is omitted. For explanations see text. ACK, acetate kinase; PTA, phospshotransacetylase; PFOR, pyruvate:ferredoxin oxidoreductase; LDH, lactate dehydrogenase; HYD, hydrogenase; RNF, NAD-ferredoxin oxidoreductase; NFN, NADH-dependent reduced ferredoxin:NADP oxidoreductase; Fd, ferredoxin; EMP, Embden–Meyerhof–Parnas pathway; ED, Entner–Doudoroff pathway; OPP, oxidative pentose phosphate pathway.
